HNRNPU: innate immunity interactions
Curated in InnateDB. Organism: Homo sapiens.

ADRB2 physically associates with HNRNPU (physical association). coimmunoprecipitation, epithelial cell, embryonic kidney cell line, PMID 23798571
CDKN2A physically associates with HNRNPU (physical association). coimmunoprecipitation, epithelial cell, embryonic kidney cell line, PMID 21988832
EEB physically associates with HNRNPU (physical association). anti bait coimmunoprecipitation, epithelial cell, prostate gland, PMID 24457600
GRK5 physically associates with HNRNPU (physical association). pull down, epithelial cell, breast adenocarcinoma cell line, PMID 22952844
NFAT5 forms a complex with DHX9, PARP1, EFTUD2, DDX21, HNRNPF, HNRNPM, DDX17, HSPA8, PRKDC, HSP90AB1, SNRNP200, XRCC5, HNRNPK, HNRNPU (complex assembly). anti tag coimmunoprecipitation, epithelial cell, embryonic kidney cell line, PMID 17148781
RNF2 (RING1B) physically associates with HNRNPU (physical association). anti bait coimmunoprecipitation, epithelial cell, prostate gland, PMID 24457600